MNXR163575: 11-hydroxysugiol,[reduced NADPH---hemoprotein reductase]:oxygen oxidoreductase (11,20-dihydroxysugiol forming)

Reaction: [Reduced NADPH---hemoprotein reductase] (MNXM728239) + O2 (MNXM735438) + 11-hydroxysugiol (MNXM745658) = [Oxidized NADPH---hemoprotein reductase] (MNXM729103) + 11,20-dihydroxysugiol (MNXM745659) + H2O (WATER)
Not balanced or not checked.
Compounds:
- [Reduced NADPH---hemoprotein reductase] (MNXM728239; keggC:C03024)
- O2 (MNXM735438; chebi:15379), O2, charge 0, SMILES O=O
- 11-hydroxysugiol (MNXM745658; chebi:138962), C20H28O3, charge 0, SMILES CC(C)C1=CC2=C(C(O)=C1O)[C@@]1(C)CCCC(C)(C)[C@@H]1CC2=O
- [Oxidized NADPH---hemoprotein reductase] (MNXM729103; keggC:C03161)
- 11,20-dihydroxysugiol (MNXM745659; chebi:138963), C20H28O4, charge 0, SMILES CC(C)C1=CC2=C(C(O)=C1O)[C@@]1(CO)CCCC(C)(C)[C@@H]1CC2=O
- H2O (WATER; mnx:WATER), H2O, charge 0, SMILES [H]O[H]
EC numbers: 1.14.14.67 (11-hydroxysugiol 20-monooxygenase)

The same reaction in each source database:
- KEGG R11979 (11-hydroxysugiol,[reduced NADPH---hemoprotein reductase]:oxygen oxidoreductase (11,20-dihydroxysugiol forming)): 11-Hydroxysugiol + [Reduced NADPH---hemoprotein reductase] + Oxygen <=> 11,20-Dihydroxysugiol + [Oxidized NADPH---hemoprotein reductase] + H2O
